A compound

[Properties]
* Formula: C7H9NO5
* Exact mass: 187.0481
* Mol weight: 187.15

[Reactions]
* 2,3,4,5-Tetrahydrodipicolinate + NAD+ + H2O <=> this compound + NADH + H+ (R04198, EC 1.17.1.8)
* 2,3,4,5-Tetrahydrodipicolinate + NADP+ + H2O <=> this compound + NADPH + H+ (R04199, EC 1.17.1.8)
* L-Aspartate 4-semialdehyde + Pyruvate <=> this compound + H2O (R10147, EC 4.3.3.7)

[Pathways]
* Monobactam biosynthesis (map00261)
* Lysine biosynthesis (map00300)
* Metabolic pathways (map01100)
* Biosynthesis of secondary metabolites (map01110)
* Microbial metabolism in diverse environments (map01120)
* Biosynthesis of amino acids (map01230)

[Modules]
* Lysine biosynthesis, succinyl-DAP pathway, aspartate => lysine (M00016)
* Lysine biosynthesis, acetyl-DAP pathway, aspartate => lysine (M00525)
* Lysine biosynthesis, DAP dehydrogenase pathway, aspartate => lysine (M00526)
* Lysine biosynthesis, DAP aminotransferase pathway, aspartate => lysine (M00527)

This compound is (2S,4S)-4-Hydroxy-2,3,4,5-tetrahydrodipicolinate.
KEGG compound C20258
Also called: (2S,4S)-4-Hydroxy-2,3,4,5-tetrahydropyridine-2,6-dicarboxylate; HTPA

[Cross-references]
* PubChem: 163311998
